A KEGG ortholog group

Functional classification
  KEGG Orthology (KO) > Brite Hierarchies > Protein families: signaling and cellular processes > Cilium and associated proteins
  Cilium and associated proteins > Motile cilia and associated proteins > Sperm associated proteins

This ortholog is flagellum-associated coiled-coil domain-containing protein 1.
KEGG ortholog K25631
Symbol: FLACC1, ALS2CR12

Genes in model organisms
  Homo sapiens (human): FLACC1
  Mus musculus (house mouse): Flacc1
  Rattus norvegicus (rat): Flacc1

References
  Hadano S et al. A gene encoding a putative GTPase regulator is mutated in familial amyotrophic lateral sclerosis 2. Nat Genet 29:166-73 (2001) doi:10.1038/ng1001-166
